Relations of Homo sapiens ARHGAP28 in Comparative Toxicogenomics Database, through Pathway Commons
Gene-to-gene relations here were derived automatically, often by joining two papers through a shared chemical. They need not mean that one gene acts on the other.

ARHGAP28 has its expression controlled by NOG [PMID 27188386].
ARHGAP28 is affected by (-)-epigallocatechin 3-gallate [PMID 22079256]; 17beta-estradiol [PMID 20660070]; FR900359 [PMID 37730182]; aflatoxin B1 [PMID 22100608]; aflatoxin M1 [PMID 30928695]; all-trans-retinoic acid [PMID 20488242, 21934132, 23724009]; aristolochic acid A [PMID 33212167]; benzo[a]pyrene [PMID 27901495]; benzo[a]pyrene diol epoxide I [PMID 19150397]; bisphenol A [PMID 28505145, 31601247]; bisphenol F [PMID 31601247]; chromium(6+) [PMID 30690063]; cylindrospermopsin [PMID 24921660]; dorsomorphin [PMID 27188386]; fulvestrant [PMID 31601247]; methylmercury chloride [PMID 28001369]; mifepristone [PMID 17584828]; mono(2-ethylhexyl) phthalate [PMID 36695872]; paracetamol [PMID 29067470]; phenylmercury acetate [PMID 26272509, 27188386]; potassium chromate [PMID 22079256, 22714537]; progesterone [PMID 20660070]; sodium arsenite [PMID 34032870]; sulforaphane [PMID 31838189]; sunitinib [PMID 31533062].
ARHGAP28 is affected by testosterone [PMID 33359661]; trichostatin A [PMID 24935251]; triclosan [PMID 30510588]; valproic acid [PMID 23179753, 24896083, 24935251, 25979313, 26272509, 27188386 and 1 more].